MNXR205990: reaction in the MetaNetX namespace

Reaction: diglyceride + H2O = R total + monoacylglycerol 2
Not balanced or not checked.

The same reaction in each source database:
- VMH LPS2: Water + diglyceride => h + R total + monoacylglycerol 2
- VMH LPS2e: Water + diglyceride => h + monoacylglycerol 2 + R total
